Reaction: NADH + (S)-2-methylamino-1-phenylpropan-1-one + H(+) = (1R,2S)-ephedrine + NAD(+)
Mass and charge balanced.
Compounds:
- NADH (MNXM10; chebi:57945), C21H27N7O14P2, charge -2, SMILES NC(=O)C1=CN([C@@H]2O[C@H](COP(=O)([O-])OP(=O)([O-])OC[C@H]3O[C@@H](N4C=NC5=C4N=CN=C5N)[C@H](O)[C@@H]3O)[C@@H](O)[C@H]2O)C=CC1
- (S)-2-methylamino-1-phenylpropan-1-one (MNXM1105065; chebi:145731), C10H14NO, charge 1, SMILES C[NH2+][C@@H](C)C(=O)C1=CC=CC=C1
- H(+) (MNXM1; mnx:PROTON), H, charge 1, SMILES [H+]
- (1R,2S)-ephedrine (MNXM2881; chebi:57295), C10H16NO, charge 1, SMILES C[NH2+][C@@H](C)[C@H](O)C1=CC=CC=C1
- NAD(+) (MNXM8; chebi:57540), C21H26N7O14P2, charge -1, SMILES NC(=O)C1=CC=C[N+]([C@@H]2O[C@H](COP(=O)([O-])OP(=O)([O-])OC[C@H]3O[C@@H](N4C=NC5=C4N=CN=C5N)[C@H](O)[C@@H]3O)[C@@H](O)[C@H]2O)=C1

The same reaction in each source database:
- KEGG: Ephedrine + NAD+ <=> (S)-2-Methylamino-1-phenylpropan-1-one + NADH + H+
- MetaCyc: (1R,2S)-ephedrine + NAD+ <= (S)-N-methylcathinone + NADH + H+
- Rhea: (1R,2S)-ephedrine + NAD(+) = (S)-2-methylamino-1-phenylpropan-1-one + NADH + H(+)

Names: (-)-(1R,2S)-ephedrine:NAD+ 1-oxoreductase; (1R,2S)-ephedrine 1-dehydrogenase
EC numbers: 1.1.1.423 ((1R,2S)-ephedrine 1-dehydrogenase)
Source identifiers: KEGG R12560, MetaCyc RXN-21134, Rhea 62400
MetaNetX MNXR194081
